A lipid-related gene of Escherichia coli K-12 (LIPID MAPS Proteome Database).

Similarity: To E.coli FdrA and some, to bacterial SucD. {ECO:0000305}.
GO function: catalytic activity (IEA); cofactor binding (IEA)

This is yahF, putative NAD(P)-binding succinyl-CoA synthase (Escherichia coli K-12).